# 3-mercaptopyruvate sulfurtransferase
EC 2.8.1.2
Class: Transferases > Transferring sulfur-containing groups > Sulfurtransferases
Systematic name: 2-oxo-3-sulfanylpropanoate:sulfide sulfurtransferase
Also called: beta-mercaptopyruvate sulfurtransferase; TUM1 (gene name); MPST (gene name); 3-mercaptopyruvate:cyanide sulfurtransferase

[Reaction]
* 2-oxo-3-sulfanylpropanoate + reduced thioredoxin = pyruvate + hydrogen sulfide + oxidized thioredoxin (overall reaction)
* (1a) 2-oxo-3-sulfanylpropanoate + [3-mercaptopyruvate sulfurtransferase]-L-cysteine = pyruvate + [3-mercaptopyruvate sulfurtransferase]-S-sulfanyl-L-cysteine
* (1b) [3-mercaptopyruvate sulfurtransferase]-S-sulfanyl-L-cysteine + reduced thioredoxin = hydrogen sulfide + [3-mercaptopyruvate sulfurtransferase]-L-cysteine + oxidized thioredoxin

[Reactions in KEGG]
* Mercaptopyruvate + Thioredoxin <=> Hydrogen sulfide + Pyruvate + Thioredoxin disulfide (R03105)
* Mercaptopyruvate + [Protein]-L-cysteine <=> Pyruvate + [Protein]-S-sulfanyl-L-cysteine (R12689)
* [Protein]-S-sulfanyl-L-cysteine + Thioredoxin <=> Hydrogen sulfide + [Protein]-L-cysteine + Thioredoxin disulfide (R12690)

[Substrates]
* 2-oxo-3-sulfanylpropanoate; reduced thioredoxin; [3-mercaptopyruvate sulfurtransferase]-L-cysteine; [3-mercaptopyruvate sulfurtransferase]-S-sulfanyl-L-cysteine

[Products]
* pyruvate; hydrogen sulfide; oxidized thioredoxin; [3-mercaptopyruvate sulfurtransferase]-S-sulfanyl-L-cysteine; [3-mercaptopyruvate sulfurtransferase]-L-cysteine

[Pathways]
* Cysteine and methionine metabolism (map00270)
* Metabolic pathways (map01100)

[Comment]
* The enzyme catalyses a transsulfuration reaction from 2-oxo-3-sulfanylpropanoate to an internal cysteine residue. In the presence of a dithiol such as reduced thioredoxin or dihydrolipoate, the sulfanyl sulfur is released as hydrogen sulfide. The enzyme participates in a sulfur relay process that leads to the 2-thiolation of some tRNAs and to protein urmylation by transferring sulfur between the NFS1 cysteine desulfurase (EC 2.8.1.7) and the MOCS3 sulfurtransferase (EC 2.8.1.11).

[Orthologs]
* thiosulfate/3-mercaptopyruvate sulfurtransferase (TST, MPST, K01011): human MPST, TST; budding yeast TUM1; Arabidopsis RDH2, MST1; E. coli sseA

[History]
* EC 2.8.1.2 created 1961, modified 2018

[References]
* FIEDLER H and WOOD JL. Specificity studies on the beta-mercaptopyruvate-cyanide transsulfuration system. J Biol Chem 222:387-97 (1956) PMID:13367011
* SORBO B. Enzymic transfer of sulfur from mercaptopyruvate to sulfate or sulfinates. Biochim Biophys Acta 24:324-9 (1957) PMID:13436433
* HYLIN JW and WOOD JL. Enzymatic formation of polysulfides from mercaptopyruvate. J Biol Chem 234:2141-4 (1959) PMID:13673028
* Van den Hamer CJ et al. A study of the cooper content of beta-mercaptopyruvate trans-sulfurase. J Biol Chem 242:2514-6 (1967) PMID:6026243
* Vachek H and Wood JL. Purification and properties of mercaptopyruvate sulfur transferase of Escherichia coli. Biochim Biophys Acta 258:133-46 (1972) PMID:4550801
* Nagahara N and Katayama A. Post-translational regulation of mercaptopyruvate sulfurtransferase via a low redox potential cysteine-sulfenate in the maintenance of redox homeostasis. J Biol Chem 280:34569-76 (2005) PMID:16107337
* Shibuya N et al. 3-Mercaptopyruvate sulfurtransferase produces hydrogen sulfide and bound sulfane  sulfur in the brain. Antioxid Redox Signal 11:703-14 (2009) PMID:18855522
* Mikami Y et al. Thioredoxin and dihydrolipoic acid are required for 3-mercaptopyruvate sulfurtransferase to produce hydrogen sulfide. Biochem J 439:479-85 (2011) PMID:21732914
